Model depicting the anti-tumor effect of the combined treatment with BEZ235 and regorafenib in HCC cells
The Synergistic Anti-Cancer Effects of NVP-BEZ235 and Regorafenib in Hepatocellular Carcinoma. Cheng-Chan Yu, et al. Molecules. 2020 May;25(10):2454. PMC7287658, F6

Model depicting the anti-tumor effect of the combined treatment with BEZ235 and regorafenib in HCC cells. The combined treatment suppressed HCC cell migration and invasion through inhibition of the Akt/mTOR signaling pathway.
